EC 2.1.1.11: magnesium protoporphyrin IX methyltransferase

Reaction catalysed:
- Mg-protoporphyrin IX + S-adenosyl-L-methionine = Mg-protoporphyrin IX 13-monomethyl ester + S-adenosyl-L-homocysteine
Other names: (-)-S-adenosyl-L-methionine:magnesium-protoporphyrin IX methyltransferase; magnesium-protoporphyrin O-methyltransferase; Mg-protoporphyrin IX methyltransferase; S-adenosyl-L-methionine:magnesium-protoporphyrin O-methyltransferase; S-adenosyl-L-methionine:Mg protoporphyrin methyltransferase; S-adenosylmethioninemagnesium protoporphyrin methyltransferase; S-adenosylmethionine-magnesium protoporphyrin methyltransferase
Class: Transferases (EC 2.-.-.-) > Transferring one-carbon groups (EC 2.1.-.-) > Methyltransferases (EC 2.1.1.-)
Rhea reactions: Mg-protoporphyrin IX + S-adenosyl-L-methionine = Mg-protoporphyrin IX 13-monomethyl ester + S-adenosyl-L-homocysteine (RHEA:17809)
Pathways recorded on its proteins:
- Porphyrin-containing compound metabolism; bacteriochlorophyll biosynthesis (light-independent) (1)
- Porphyrin-containing compound metabolism; chlorophyll biosynthesis (1)
- Porphyrin-containing compound metabolism; chlorophyll biosynthesis (light-independent) (1)

Swiss-Prot proteins (3 in 3 organisms):
- Arabidopsis thaliana (Mouse-ear cress): CHLM (Q9SW18)
- Rhodobacter capsulatus (Rhodopseudomonas capsulata): bchM (P26236)
- Synechocystis sp. (strain ATCC 27184 / PCC 6803 / Kazusa): chlM (Q55467)
